Probable outer membrane usher protein ElfC (elfC, b0940, UniProt P75857)

Organism: Escherichia coli K-12 MG1655
General function: transmembrane transport
Specific function: Part of the elfADCG-ycbUVF fimbrial operon, which promotes adhesion of bacteria to different abiotic surfaces. Could be involved in the export and assembly of the ElfA fimbrial subunits across the outer membrane.

Gene Ontology
Function: cell outer membrane; fimbrial usher porin activity; integral component of membrane; pilus assembly; pilus organization; transmembrane transport